SynGO synapse annotation of Lpar2
GO-CAM causal activity model. Organism: Mus musculus.
Rationale: Immuno staining of LPAR2 in presynapse 21/11/2017 Pim - Based on the known transmembrane topology of the protein, the "integral component of ... membrane" term was chose.. Experimental description: Mice were anesthetized (0.5% ketamine i.p.) and transcardially perfused with 4% PFA for IHC and DIG in situ. Brains were postfixed overnight in 4% PFA and further processed. Primary neurons or vibratome sections were blocked for 1 hr (5% normal goat serum and 0.1% Triton X-100) before overnight incubation with primary antibodies (see Supplemental Data).
Gene products: Lpar2

Annotated activities:
1. activity of Lpar2 [confocal microscopy, electron microscopy, immunodetection assay: PMID 19766573]
   occurs in: presynaptic active zone membrane (part of glutamatergic synapse (part of hippocampal formation)) [PMID 19766573]